MNXR97300: Omega-3 desaturase (18:3(9Z,12Z,15Z)/16:0) (DGDG)

Reaction: Digalactosyldiacylglycerol (1-(9Z,12Z)-octadecadienoyl,2-hexadecanoyl, 18:2(9Z,12Z)/16:0) (MNXM146276) + an oxidized ferredoxin [iron-sulfur] cluster (MNXM178) + O2 (MNXM735438) + 4 NADPH (MNXM738702) = Digalactosyldiacylglycerol (1-(9Z,12Z,15Z)-octadecatrienoyl,2-hexadecanoyl, 18:3(9Z,12Z,15Z)/16:0) (MNXM146558) + a reduced ferredoxin [iron-sulfur] cluster (MNXM169) + 4 NADP(+) (MNXM5) + 2 H2O (WATER)
Not balanced or not checked.
Compounds:
- Digalactosyldiacylglycerol (1-(9Z,12Z)-octadecadienoyl,2-hexadecanoyl, 18:2(9Z,12Z)/16:0) (MNXM146276; biggM:dgdg1829Z12Z160)
- an oxidized ferredoxin [iron-sulfur] cluster (MNXM178; metacycM:Oxidized-ferredoxins), Fe2S2*8, charge 2, SMILES [*][*][Fe+3]1([*][*])[S-2][Fe+3]([*][*])([*][*])[S-2]1
- O2 (MNXM735438; chebi:15379), O2, charge 0, SMILES O=O
- NADPH (MNXM738702; chebi:57783), C21H26N7O17P3, charge -4, SMILES NC(=O)C1=CN([C@@H]2O[C@H](COP(=O)([O-])OP(=O)([O-])OC[C@H]3O[C@@H](N4C=NC5=C4N=CN=C5N)[C@H](OP(=O)([O-])[O-])[C@@H]3O)[C@@H](O)[C@H]2O)C=CC1
- Digalactosyldiacylglycerol (1-(9Z,12Z,15Z)-octadecatrienoyl,2-hexadecanoyl, 18:3(9Z,12Z,15Z)/16:0) (MNXM146558; biggM:dgdg1839Z12Z15Z160)
- a reduced ferredoxin [iron-sulfur] cluster (MNXM169; metacycM:Reduced-ferredoxins), Fe2S2*8, charge 1, SMILES [*][*][Fe+2]1([*][*])[S-2][Fe+3]([*][*])([*][*])[S-2]1
- NADP(+) (MNXM5; chebi:58349), C21H25N7O17P3, charge -3, SMILES NC(=O)C1=CC=C[N+]([C@@H]2O[C@H](COP(=O)([O-])OP(=O)([O-])OC[C@H]3O[C@@H](N4C=NC5=C4N=CN=C5N)[C@H](OP(=O)([O-])[O-])[C@@H]3O)[C@@H](O)[C@H]2O)=C1
- H2O (WATER; mnx:WATER), H2O, charge 0, SMILES [H]O[H]

The same reaction in each source database:
- BiGG DGDGW3DS1839Z12Z15Z160 (Omega-3 desaturase (18:3(9Z,12Z,15Z)/16:0) (DGDG)): Digalactosyldiacylglycerol (1-(9Z,12Z,15Z)-octadecatrienoyl,2-hexadecanoyl, 18:3(9Z,12Z,15Z)/16:0) + Reduced ferredoxin + 2 H2O H2O + 4 Nicotinamide adenine dinucleotide phosphate = Digalactosyldiacylglycerol (1-(9Z,12Z)-octadecadienoyl,2-hexadecanoyl, 18:2(9Z,12Z)/16:0) + Oxidized ferredoxin + 4 Nicotinamide adenine dinucleotide phosphate - reduced + O2 O2
- ModelSEED rxn34918 (omega-3 desaturase (18:3(9Z,12Z,15Z)/16:0) (DGDG); R_DGDGW3DS1839Z12Z15Z160): 4 NADPH + O2 + Oxidizedferredoxin + Digalactosyldiacylglycerol (1-(9Z,12Z)-octadecadienoyl,2-hexadecanoyl, 18:2(9Z,12Z)/16:0) = 2 H2O + 4 NADP + Reducedferredoxin + Digalactosyldiacylglycerol (1-(9Z,12Z,15Z)-octadecatrienoyl,2-hexadecanoyl, 18:3(9Z,12Z,15Z)/16:0)
